Possible Homo sapiens genes, matched automatically to the figure's text: LDHC, LDHA, CD44
Possible Mus musculus genes, matched automatically to the figure's text: Hif1a, Ldhc, Ldha, Cd44

Caption: Role of lactate as a key player in inflammatory cells such as cancer cells: Abbreviations used: DC, dendritic cell; EC, endothelial cell; GLUT, glucose transporter; IL, interleukin; MCT, monocarboxylate transporter; PPP, pentose phosphate pathway; ROS, reactive oxygen species; TAF, tumor-associated fibroblast.
Paper: The Lactate and the Lactate Dehydrogenase in Inflammatory Diseases and Major Risk Factors in COVID-19 Patients. G. S. Gupta. Inflammation. 2022 May 19 ;45(6):2091-2123. PMC9117991, F5
Pathway figure: Lactate and the Lactate Dehydrogenase in Inflammatory Diseases and Major Risk Factors in COVID-19 Patients
